Analysis of changes in the proteome and phosphoproteome according to DNK72 treatment in patient derived glioblastoma cells
Suppression of Glioblastoma Stem Cell Potency and Tumor Growth via LRRK2 Inhibition. Saewhan Park, et al. Int J Stem Cells. 2024;17(3). PMC11361845, F5

Analysis of changes in the proteome and phosphoproteome according to DNK72 treatment in patient derived glioblastoma cells. (A) In the GSEA EnrichmentMap, leucine-rich repeat kinase 2 (LRRK2) protein expression was positively correlated with the cancer and cell cycle pathway, the RNA-processing associated pathway, and the mitochondria-associated pathway. On the other hand, LRRK2 protein expression was negatively correlated with the FGFR/TP53 pathway. (B) The protein pathway analysis showed that treatment of LRRK2-positive 448T cells with DNK72 resulted in a significant decrease in phosphorylation sites involved in various cellular functions, suggesting that LRRK2 may play a role in regulation stemness through multiple pathways. FDR: false discovery rate, NES: normalized enrichment score, CNS: central nervous system

Candidate Homo sapiens genes, from OCR of the figure and alias matching: TP53, NES, RHO, GAL, LRRK2
